Reaction: NAD+ + H2O + Acetaldehyde <-> NADH + H+ + Acetate (SABIO-RK) (part 1 of 2)

Bos taurus: aldehyde dehydrogenase (NAD+) (EC 1.2.1.3).
  forward direction; rate law Uncompetitive inhibition; concentration(Chloral hydrate) 0 to 0.0001 M, Ki(Chloral hydrate) 4.4e-05 M, concentration(NAD+) 0.0001 to 0.001 M, concentration(Acetaldehyde) 0.001 M
  forward direction; rate law Competitive inhibition; concentration(NAD+) 1e-05 to 0.001 M, concentration(ADPribose) 0 to 0.0015 M, concentration(Acetaldehyde) 0.01 M, Ki(ADPribose) 0.000484 ± 6.5e-05 M
Bos taurus: aldehyde dehydrogenase (NAD+) (EC 1.2.1.3). Source: Bovine lens aldehyde dehydrogenase. Kinetics and mechanism (PMID 6651766).
  forward direction; tissue lens; inhibited by thio-NAD+; rate law Noncompetitive inhibition; pH 8.4, 37 °C; concentration(NAD+) 0.001 M, Ki(thio-NAD+) 1.45e-05 M, concentration(thio-NAD+) 0 to 2.94e-05 M, Ki(thio-NAD+) 1.35e-05 M, concentration(Acetaldehyde) 0.0001 to 0.01 M
  forward direction; tissue lens; rate law Ordered Bi Bi; pH 8.4, 37 °C; Km(Acetaldehyde) 0.000365 ± 2.5e-05 M, concentration(NAD+) 0 to 0.002 M, Km(NAD+) 5.3e-05 ± 6e-06 M, Ki(NAD+) 2.8e-05 ± 3e-06 M, Vmax 2.01e-05 ± 1e-07 mol s^-1 g^-1, concentration(Acetaldehyde) 0.0001 to 0.01 M
  forward direction; tissue lens; inhibited by thio-NAD+; rate law Competitive inhibition; concentration(Acetaldehyde) 0.01 M, Ki(thio-NAD+) 7.5e-07 M, concentration(NAD+) 5e-05 to 0.002 M, concentration(thio-NAD+) 0 to 1.47e-05 M
  forward direction; tissue lens; inhibited by Chloral hydrate; rate law Competitive inhibition; concentration(Chloral hydrate) 0 to 0.001 M, concentration(Acetaldehyde) 0.0001 to 0.01 M, concentration(NAD+) 0.001 M, Ki(Chloral hydrate) 3e-05 M
  forward direction; tissue lens; inhibited by ADPribose; rate law Noncompetitive inhibition; Ki(ADPribose) 0.001313 ± 0.000542 M, concentration(ADPribose) 0 to 0.0015 M, Ki(ADPribose) 0.001911 ± 0.000951 M, concentration(NAD+) 0.0002 M, concentration(Acetaldehyde) 0.0001 to 0.01 M
  forward direction; tissue lens; rate law Noncompetitive product inhibition; concentration(NAD+) 5e-05 M, concentration(NADH) 0 to 0.000235 M, Ki(NADH) 0.00023 ± 5e-05 M, concentration(Acetaldehyde) 0.0001 to 0.001 M, Ki(NADH) 0.00026 ± 0.00012 M
  forward direction; tissue lens; rate law Michaelis-Menten; concentration(Acetaldehyde) 0 to 0.01 M, Km(Acetaldehyde) 0.0004 M, Vmax 1.628e-05 mol s^-1 g^-1, kcat/Km(Acetaldehyde) 4650 M^-1 s^-1, kcat 1.86 s^-1
  forward direction; tissue lens; rate law Competitive product inhibition; Ki(NADH) 8.3e-05 M, concentration(NADH) 0 to 0.000184 M, concentration(NAD+) 2.5e-05 to 0.0005 M, concentration(Acetaldehyde) 0.01 M
Bos taurus: aldehyde dehydrogenase (NAD+) (EC 1.2.1.3), ALDH2 (P20000). Source: Purification and characterization of aldehyde dehydrogenase from bovine liver (PMID 627210).
  forward direction; tissue liver; rate law Michaelis-Menten; pH 8.5, 25 °C; concentration(NAD+) 0.00074 M, Km(Acetaldehyde) 0.00013 M
Capra hircus: aldehyde dehydrogenase (NAD+) (EC 1.2.1.3). Source: Oxidation of lactaldehyde by cytosolic aldehyde dehydrogenase and inhibition of cytosolic and mitochondrial aldehyde dehydrogenase by metabolites (PMID 6487654).
  forward direction; tissue liver; pH 9; Km(Acetaldehyde) 3.6e-05 M
  forward direction; tissue liver; pH 9; Km(Acetaldehyde) 8e-06 M
  forward direction; tissue liver; pH 7.4; Km(Acetaldehyde) 3.3e-05 M
Ctenopharyngodon idella: L-aminoadipate-semialdehyde dehydrogenase (EC 1.2.1.31), aldh7a1 (P84463). Source: Purification, N-terminal sequence determination and enzymatic characterization of antiquitin from the liver of grass carp (PMID 14602152).
  forward direction; tissue liver; rate law Michaelis-Menten; pH 9.5, 25 °C; Vmax/Km(Acetaldehyde) 0.01633 l g^-1 s^-1, Vmax 3.25e-05 mol s^-1 g^-1, concentration(NAD+) 0.0025 M, Km(Acetaldehyde) 0.002 M
  forward direction; tissue liver; rate law Michaelis-Menten; pH 9.5, 25 °C; concentration(Acetaldehyde) 0.035 M, concentration(NAD+) 0 to 0.0025 M, Km(NAD+) 0.00013 M
Equus caballus: aldehyde dehydrogenase (NAD+) (EC 1.2.1.3), ALDH2 (P12762). Source: Horse liver aldehyde dehydrogenase. Purification and characterization of two isozymes (PMID 1244351).
  forward direction; tissue liver; rate law Michaelis-Menten; recombinant; pH 7, 25 °C; Km(Acetaldehyde) 7e-05 M, concentration(NAD+) 0.001 M, Vmax 2.167e-06 mol s^-1 g^-1, concentration(Acetaldehyde) 0.001 M
  forward direction; tissue liver; rate law Michaelis-Menten; recombinant; pH 7, 25 °C; Vmax 5.833e-06 mol s^-1 g^-1, concentration(Acetaldehyde) 0.001 M, Km(Acetaldehyde) 2e-07 M, concentration(NAD+) 0.001 M
  forward direction; tissue liver; inhibited by Chloral hydrate
  forward direction; tissue liver; inhibited by Disulfiram
  forward direction; tissue liver; rate law Michaelis-Menten; recombinant; pH 7, 25 °C; concentration(NAD+) 0.001 M, concentration(Acetaldehyde) 0.001 M, Km(NAD+) 3e-06 M, Vmax 2.167e-06 mol s^-1 g^-1
  forward direction; tissue liver; rate law Michaelis-Menten; recombinant; pH 7, 25 °C; Km(NAD+) 3e-05 M, concentration(Acetaldehyde) 0.001 M, Vmax 5.833e-06 mol s^-1 g^-1, concentration(NAD+) 0.001 M
Escherichia coli: aminobutyraldehyde dehydrogenase (EC 1.2.1.19), patD (P77674). Source: Crystal structure and kinetics identify Escherichia coli YdcW gene product as a medium-chain aldehyde dehydrogenase (PMID 15381418).
  forward direction; recombinant; pH 7.7, 22 °C; concentration(NAD+) 0.0005 M, concentration(Acetaldehyde) 0 to 0.1 M, Vmax/Km(Acetaldehyde) 75 M^-1 s^-1, concentration(unknown compound) 5e-07 to 1e-06 M, Vmax 0.2833 ± 0.05 s^-1, Km(Acetaldehyde) 0.0036 ± 0.0011 M
Homo sapiens: succinate-semialdehyde dehydrogenase (NAD+) (EC 1.2.1.24), ALDH5A1 (P51649). Source: Human brain high Km aldehyde dehydrogenase: purification, characterization, and identification as NAD+ -dependent succinic semialdehyde dehydrogenase (PMID 3190233).
  forward direction; tissue brain; rate law Michaelis-Menten; pH 9, 25 °C; Km(Acetaldehyde) 0.000875 M, concentration(NAD+) 0.0005 M, concentration(Acetaldehyde) 0.0001 to 0.015 M, Vmax 2.667e-05 mol s^-1 g^-1
Homo sapiens: aldehyde dehydrogenase (NAD+) (EC 1.2.1.3).
  forward direction; pH 7.4; Km(Acetaldehyde) 3e-05 M, Km(NAD+) 6e-05 M
  forward direction; pH 7.4; Km(NAD+) 7.4e-05 M, Km(Acetaldehyde) 3e-06 M
  forward direction; rate law Michaelis-Menten; pH 7.4, 25 °C; Km(Acetaldehyde) 5.5e-05 M, concentration(NAD+) 0.0005 M
  forward direction; rate law Michaelis-Menten; recombinant; pH 9, 37 °C; Km(Acetaldehyde) 0.000175 M, concentration(NAD+) 0.0005 M
  forward direction; rate law Michaelis-Menten; pH 7, 22 °C; Vmax 6.667e-06 to 1e-05 mol s^-1 g^-1, Km(Acetaldehyde) 3e-05 M, concentration(Acetaldehyde) 0 to 5e-05 M, concentration(NAD+) 0.001 M
  forward direction; rate law Michaelis-Menten; pH 9.5, 22 °C; Vmax 1.333e-05 mol s^-1 g^-1, Km(Acetaldehyde) 0.00012 M, concentration(Acetaldehyde) 0 to 0.02 M, concentration(NAD+) 0.002 M
  forward direction; rate law Michaelis-Menten; pH 9.5, 22 °C; Vmax 2.833e-05 mol s^-1 g^-1, Km(Acetaldehyde) 2.4e-06 M, concentration(NAD+) 0.002 M, concentration(Acetaldehyde) 0 to 0.02 M
  forward direction; rate law Michaelis-Menten; pH 9.5, 25 °C; kcat 13.17 s^-1, concentration(NAD+) 0.003 M, concentration(Acetaldehyde) 0 to 0.0032 M, Vmax 5.667e-05 mol s^-1 g^-1, Km(Acetaldehyde) 0.00018 ± 1e-05 M
  forward direction; rate law Michaelis-Menten; pH 9.5, 25 °C; concentration(NAD+) 0.003 M, Km(Acetaldehyde) 2e-07 ± 2e-08 M, concentration(Acetaldehyde) 0 to 1.4e-05 M, Vmax 8.167e-05 mol s^-1 g^-1, kcat 19.67 s^-1
  forward direction; rate law Michaelis-Menten; pH 7.5, 25 °C; concentration(NAD+) 0.003 M, concentration(Acetaldehyde) 0 to 0.0032 M, Km(Acetaldehyde) 0.00018 ± 1e-05 M, kcat 4.667 s^-1
  forward direction; rate law Michaelis-Menten; pH 7.5, 25 °C; concentration(NAD+) 0.003 M, Km(Acetaldehyde) 2e-07 ± 2e-08 M, concentration(Acetaldehyde) 0 to 1.4e-05 M, kcat 6.333 s^-1
  forward direction; rate law Michaelis-Menten; pH 7, 25 °C; concentration(Acetaldehyde) 0 to 0.0032 M, kcat 1.633 s^-1, concentration(NAD+) 0.003 M
  forward direction; rate law Michaelis-Menten; pH 7, 25 °C; concentration(Acetaldehyde) 0 to 1.4e-05 M, kcat 7 s^-1, concentration(NAD+) 0.003 M
  forward direction; rate law Inhibition; pH 9.5, 25 °C; concentration(NAD+) 0.003 M, Ki(Testosterone) 8.3e-06 M, concentration(Testosterone) 1.13e-05 to 5e-05 M, concentration(Acetaldehyde) 7e-05 to 0.00042 M
  forward direction; rate law Noncompetitive inhibition; pH 9.5, 22 °C; Ki(Chloral hydrate) 6.7e-05 ± 1.2e-05 M, Ki(Chloral hydrate) 0.00046 ± 0.00015 M, concentration(Acetaldehyde) 0.002 M, Km(NAD+) 0.00052 ± 6e-05 M
  forward direction; recombinant; pH 8.5, 22 °C; concentration(Acetaldehyde) 0 to 0.075 M, Km(Acetaldehyde) 0.01024 M, concentration(NAD+) 0.001 M
Homo sapiens: aldehyde dehydrogenase (NAD+) (EC 1.2.1.3). Source: Two aldehyde dehydrogenases from human liver. Isolation via affinity chromatography and characterization of the isozymes (PMID 18196).
  forward direction; tissue liver; rate law Michaelis-Menten; pH 7, 22 °C; concentration(NAD+) 0.001 M, concentration(Acetaldehyde) 0.001 to 0.02 M, Vmax 6.667e-06 to 1e-05 mol s^-1 g^-1, Km(Acetaldehyde) 0.0025 M
  forward direction; tissue liver; rate law Michaelis-Menten; pH 7, 22 °C; concentration(NAD+) 0.001 M, Km(Acetaldehyde) 3e-06 M, concentration(Acetaldehyde) 0 to 0.02 M, Vmax 1.333e-05 to 1.75e-05 mol s^-1 g^-1
Homo sapiens: aldehyde dehydrogenase (NAD+) (EC 1.2.1.3). Source: Purification and partial characterization of Aldehyde Dehydrogenase from human Erythrocytes (PMID 224930).
  forward direction; tissue erythrocyte; pH 7.4, 22 °C; Vmax 3.825e-06 mol s^-1 g^-1, concentration(NAD+) 0.001 M, Km(Acetaldehyde) 1.7e-05 M, concentration(Acetaldehyde) 0 to 7e-05 M
  forward direction; tissue erythrocyte; pH 7.4, 22 °C; Km(Acetaldehyde) 0.00083 M, concentration(Acetaldehyde) 0.0008 to 0.02 M, Vmax 3.825e-06 mol s^-1 g^-1, concentration(NAD+) 0.001 M
Homo sapiens: aldehyde dehydrogenase (NAD+) (EC 1.2.1.3). Source: Human aldehyde dehydrogenase: metabolism of putrescine and histamine (PMID 3324802).
  forward direction; tissue liver; rate law Michaelis-Menten; pH 7.4, 25 °C; concentration(NAD+) 0.0005 M, Km(Acetaldehyde) 3e-05 M, Vmax 4.667e-06 mol s^-1 g^-1
  forward direction; tissue liver; rate law Michaelis-Menten; pH 9, 25 °C; Vmax 1.333e-05 mol s^-1 g^-1, Km(Acetaldehyde) 4e-05 M, concentration(NAD+) 0.0005 M
Homo sapiens: aldehyde dehydrogenase (NAD+) (EC 1.2.1.3). Source: Isolation and characterization of human liver aldehyde dehydrogenase (PMID 4387261).
  forward direction; tissue liver; rate law Michaelis-Menten; pH 7.2, 25 °C; Km(Acetaldehyde) 7.5e-07 M, concentration(NAD+) 0.006 M, Vmax 4.833e-08 mol s^-1 g^-1
  forward direction; tissue liver; rate law Michaelis-Menten; pH 9.6, 25 °C; Km(Acetaldehyde) 5e-07 M, Vmax 2.25e-07 mol s^-1 g^-1, concentration(NAD+) 0.006 M
  forward direction; tissue liver; rate law Michaelis-Menten; pH 7.2, 25 °C; Km(NAD+) 0.00059 M, Vmax 4.833e-08 mol s^-1 g^-1, concentration(Acetaldehyde) 1 M
  forward direction; tissue liver; rate law Michaelis-Menten; pH 9.6, 25 °C; concentration(Acetaldehyde) 1 M, Km(NAD+) 0.00062 M, Vmax 2.25e-07 mol s^-1 g^-1
Homo sapiens: aldehyde dehydrogenase (NAD+) (EC 1.2.1.3). Source: Kinetics and Specificity of Human Liver Aldehyde Dehydrogenases toward Aliphatic, Aromatic, and Fused Polycyclic Aldehydes (PMID 8605195).
  forward direction; tissue liver; pH 9.5, 25 °C; Km(Acetaldehyde) 0.00018 ± 1e-05 M, kcat 13.17 ± 1 s^-1
Homo sapiens: aldehyde dehydrogenase (NAD+) (EC 1.2.1.3), ALDH1A1 (P00352). Source: Human aldehyde dehydrogenase. Activity with aldehyde metabolites of monoamines, diamines, and polyamines (PMID 2071588).
  forward direction; tissue liver; rate law Michaelis-Menten; pH 7, 25 °C; Km(Acetaldehyde) 5e-05 M, concentration(NAD+) 0.0005 M, kcat/Km(Acetaldehyde) 0.08333 l g^-1 s^-1, kcat 4.167e-06 mol s^-1 g^-1
Homo sapiens: aldehyde dehydrogenase (NAD+) (EC 1.2.1.3), ALDH1A1 (P00352). Source: Daidzin: a potent, selective inhibitor of human mitochondrial aldehyde dehydrogenase (PMID 8433985).
  forward direction; tissue liver; inhibited by Daidzin; rate law Competitive inhibition; pH 9.5, 25 °C; Ki(Daidzin) 1e-05 M, concentration(unknown compound) 5e-09 to 1e-08 M, concentration(Acetaldehyde) 0.0002 M, concentration(NAD+) 0.001 M, concentration(Daidzin) 0 to 2e-05 M, Km(Acetaldehyde) 0.0002 M
  forward direction; tissue liver; inhibited by Prunetin; rate law Inhibition; pH 9.5, 25 °C; Km(Acetaldehyde) 0.0002 M, Ki(Prunetin) 6e-06 M, concentration(Prunetin) 0 to 2e-05 M, concentration(NAD+) 0.001 M, concentration(Acetaldehyde) 0.0002 M, concentration(unknown compound) 5e-09 to 1e-08 M
  forward direction; tissue liver; inhibited by 4'-Isopropylisoflavone; rate law Inhibition; pH 9.5, 25 °C; concentration(4'-Isopropylisoflavone) 0 to 2e-05 M, concentration(Acetaldehyde) 0.0002 M, Ki(4'-Isopropylisoflavone) 7.5e-07 M, concentration(unknown compound) 5e-09 to 1e-08 M, concentration(NAD+) 0.001 M, Km(Acetaldehyde) 0.0002 M
  forward direction; tissue liver; inhibited by Ononin; rate law Competitive inhibition; pH 9.5, 25 °C; concentration(unknown compound) 5e-09 to 1e-08 M, concentration(Acetaldehyde) 0.0002 M, Ki(Ononin) 1e-05 M, concentration(NAD+) 0.001 M, Km(Acetaldehyde) 0.0002 M, concentration(Ononin) 0 to 2e-05 M
  forward direction; tissue liver; inhibited by Flavone; rate law Inhibition; pH 9.5, 25 °C; concentration(Flavone) 0 to 2e-05 M, concentration(unknown compound) 5e-09 to 1e-08 M, Ki(Flavone) 2.5e-06 M, concentration(Acetaldehyde) 0.0002 M, Km(Acetaldehyde) 0.0002 M, concentration(NAD+) 0.001 M
  forward direction; tissue liver; inhibited by 3-Phenyl-7-hydroxyflavone; rate law Inhibition; pH 9.5, 25 °C; concentration(unknown compound) 5e-09 to 1e-08 M, concentration(Acetaldehyde) 0.0002 M, concentration(NAD+) 0.001 M, Ki(3-Phenyl-7-hydroxyflavone) 1e-06 M, Km(Acetaldehyde) 0.0002 M, concentration(3-Phenyl-7-hydroxyflavone) 0 to 2e-05 M
  forward direction; tissue liver; inhibited by Acacetin; rate law Inhibition; pH 9.5, 25 °C; concentration(NAD+) 0.001 M, Ki(Acacetin) 2.5e-06 M, concentration(unknown compound) 5e-09 to 1e-08 M, Km(Acetaldehyde) 0.0002 M, concentration(Acetaldehyde) 0.0002 M, concentration(Acacetin) 0 to 2e-05 M
  forward direction; tissue liver; inhibited by 3-Benzyl-7,8-diacetoxy-2-methylchromone; rate law Inhibition; pH 9.5, 25 °C; concentration(Acetaldehyde) 0.0002 M, Km(Acetaldehyde) 0.0002 M, concentration(NAD+) 0.001 M, concentration(unknown compound) 5e-09 to 1e-08 M, Ki(3-Benzyl-7,8-diacetoxy-2-methylchromone) 1.5e-06 M, concentration(3-Benzyl-7,8-diacetoxy-2-methylchromone) 0 to 2e-05 M
  forward direction; tissue liver; inhibited by 7-Hydroxy-4-phenylcoumarin; rate law Inhibition; pH 9.5, 25 °C; concentration(7-Hydroxy-4-phenylcoumarin) 0 to 2e-05 M, Km(Acetaldehyde) 0.0002 M, concentration(NAD+) 0.001 M, Ki(7-Hydroxy-4-phenylcoumarin) 1.5e-07 M, concentration(Acetaldehyde) 0.0002 M, concentration(unknown compound) 5e-09 to 1e-08 M
  forward direction; tissue liver; inhibited by 7-Methyl-4-phenyl-3,4-dihydrocoumarin; rate law Inhibition; pH 9.5, 25 °C; concentration(unknown compound) 5e-09 to 1e-08 M, concentration(NAD+) 0.001 M, Ki(7-Methyl-4-phenyl-3,4-dihydrocoumarin) 2.5e-07 M, concentration(7-Methyl-4-phenyl-3,4-dihydrocoumarin) 0 to 2e-05 M, concentration(Acetaldehyde) 0.0002 M, Km(Acetaldehyde) 0.0002 M
  forward direction; tissue liver; inhibited by 7-Chloro-4A,5,6,7,8,8A-hexahydro-4-methyl-3-phenylcoumarin; rate law Inhibition; pH 9.5, 25 °C; Km(Acetaldehyde) 0.0002 M, Ki(7-Chloro-4A,5,6,7,8,8A-hexahydro-4-methyl-3-phenylcoumarin) 5e-07 M, concentration(Acetaldehyde) 0.0002 M, concentration(unknown compound) 5e-09 to 1e-08 M, concentration(NAD+) 0.001 M, concentration(7-Chloro-4A,5,6,7,8,8A-hexahydro-4-methyl-3-phenylcoumarin) 0 to 2e-05 M
  forward direction; tissue liver; inhibited by Disulfiram
Homo sapiens: aldehyde dehydrogenase (NAD+) (EC 1.2.1.3), ALDH2 (P05091). Source: Human aldehyde dehydrogenase. Activity with aldehyde metabolites of monoamines, diamines, and polyamines (PMID 2071588).
  forward direction; tissue liver; rate law Michaelis-Menten; pH 7, 25 °C; Km(Acetaldehyde) 1e-06 M, kcat 5.167e-06 mol s^-1 g^-1, kcat/Km(Acetaldehyde) 5.167 l g^-1 s^-1, concentration(NAD+) 0.0005 M
Homo sapiens: aldehyde dehydrogenase (NAD+) (EC 1.2.1.3), ALDH2 (P05091). Source: Human aldehyde dehydrogenase: metabolism of putrescine and histamine (PMID 3324802).
  forward direction; tissue liver; rate law Michaelis-Menten; pH 7.4, 25 °C; Km(Acetaldehyde) 3e-06 M, Vmax 6.667e-06 mol s^-1 g^-1, concentration(NAD+) 0.0005 M
  forward direction; tissue liver; rate law Michaelis-Menten; pH 9, 25 °C; concentration(NAD+) 0.0005 M, Km(Acetaldehyde) 2e-06 M, Vmax 2.833e-05 mol s^-1 g^-1
Homo sapiens: aldehyde dehydrogenase (NAD+) (EC 1.2.1.3), ALDH2 (P05091). Source: Human aldehyde dehydrogenase: kinetic identification of the isozyme for which biogenic aldehydes and acetaldehyde compete (PMID 3526948).
  forward direction; tissue liver; rate law Michaelis-Menten; pH 7, 25 °C; Vmax 3.5e-06 mol s^-1 g^-1, concentration(NAD+) 0.0005 M, Km(Acetaldehyde) 1e-06 M
Homo sapiens: aldehyde dehydrogenase (NAD+) (EC 1.2.1.3), ALDH2 (P05091). Source: Isolation and characterization of aldehyde dehydrogenase isozymes from usual and atypical human livers (PMID 6189823).
  forward direction; tissue liver
  forward direction; tissue liver; pH 7.5, 25 °C; Km(Acetaldehyde) 3.5e-06 M, concentration(NAD+) 0.0002 M, concentration(Acetaldehyde) 0.001 M, Km(NAD+) 1.6e-05 M
Homo sapiens: aldehyde dehydrogenase (NAD+) (EC 1.2.1.3), ALDH2 (P05091). Source: Daidzin: a potent, selective inhibitor of human mitochondrial aldehyde dehydrogenase (PMID 8433985).
  forward direction; tissue liver; inhibited by Daidzin; rate law Competitive inhibition; pH 9.5, 25 °C; Ki(Daidzin) 2e-08 M, concentration(unknown compound) 5e-09 to 1e-08 M, concentration(Acetaldehyde) 5e-06 M, Km(Acetaldehyde) 2e-06 M, concentration(NAD+) 0.001 M, concentration(Daidzin) 0 to 2e-05 M
  forward direction; tissue liver; inhibited by Prunetin; rate law Inhibition; pH 9.5, 25 °C; concentration(NAD+) 0.001 M, concentration(Acetaldehyde) 5e-06 M, Ki(Prunetin) 1.5e-07 M, Km(Acetaldehyde) 2e-06 M, concentration(unknown compound) 5e-09 to 1e-08 M, concentration(Prunetin) 0 to 2e-05 M
  forward direction; tissue liver; inhibited by Genistein 7-O-beta-D-glucoside; rate law Competitive inhibition; pH 9.5, 25 °C; concentration(Acetaldehyde) 5e-06 M, Km(Acetaldehyde) 2e-06 M, concentration(unknown compound) 5e-09 to 1e-08 M, Ki(Genistein 7-O-beta-D-glucoside) 3e-07 M, concentration(Genistein 7-O-beta-D-glucoside) 0 to 2e-05 M, concentration(NAD+) 0.001 M
  forward direction; tissue liver; inhibited by 4'-Isopropylisoflavone; rate law Inhibition; pH 9.5, 25 °C; Km(Acetaldehyde) 2e-06 M, concentration(Acetaldehyde) 5e-06 M, Ki(4'-Isopropylisoflavone) 8e-07 M, concentration(4'-Isopropylisoflavone) 0 to 2e-05 M, concentration(NAD+) 0.001 M, concentration(unknown compound) 5e-09 to 1e-08 M
  forward direction; tissue liver; inhibited by Flavone; rate law Inhibition; pH 9.5, 25 °C; Ki(Flavone) 1.5e-06 M, concentration(NAD+) 0.001 M, concentration(unknown compound) 5e-09 to 1e-08 M, concentration(Acetaldehyde) 5e-06 M, concentration(Flavone) 0 to 2e-05 M, Km(Acetaldehyde) 2e-06 M
  forward direction; tissue liver; inhibited by 3-Phenyl-7-hydroxyflavone; rate law Inhibition; pH 9.5, 25 °C; concentration(Acetaldehyde) 5e-06 M, concentration(3-Phenyl-7-hydroxyflavone) 0 to 2e-05 M, Km(Acetaldehyde) 2e-06 M, concentration(unknown compound) 5e-09 to 1e-08 M, Ki(3-Phenyl-7-hydroxyflavone) 1.5e-06 M, concentration(NAD+) 0.001 M
  forward direction; tissue liver; inhibited by Acacetin; rate law Inhibition; pH 9.5, 25 °C; concentration(NAD+) 0.001 M, Ki(Acacetin) 8e-07 M, Km(Acetaldehyde) 2e-06 M, concentration(Acetaldehyde) 5e-06 M, concentration(Acacetin) 0 to 2e-05 M, concentration(unknown compound) 5e-09 to 1e-08 M
  forward direction; tissue liver; inhibited by 3-Benzyl-7,8-diacetoxy-2-methylchromone; rate law Inhibition; pH 9.5, 25 °C; concentration(unknown compound) 5e-09 to 1e-08 M, concentration(3-Benzyl-7,8-diacetoxy-2-methylchromone) 0 to 2e-05 M, concentration(NAD+) 0.001 M, concentration(Acetaldehyde) 5e-06 M, Ki(3-Benzyl-7,8-diacetoxy-2-methylchromone) 1.5e-06 M, Km(Acetaldehyde) 2e-06 M
  forward direction; tissue liver; inhibited by 7-Hydroxy-4-phenylcoumarin; rate law Inhibition; pH 9.5, 25 °C; Ki(7-Hydroxy-4-phenylcoumarin) 1.5e-06 M, concentration(unknown compound) 5e-09 to 1e-08 M, concentration(NAD+) 0.001 M, concentration(Acetaldehyde) 5e-06 M, Km(Acetaldehyde) 2e-06 M, concentration(7-Hydroxy-4-phenylcoumarin) 0 to 2e-05 M
  forward direction; tissue liver; inhibited by 7-Methyl-4-phenyl-3,4-dihydrocoumarin; rate law Inhibition; pH 9.5, 25 °C; Km(Acetaldehyde) 2e-06 M, Ki(7-Methyl-4-phenyl-3,4-dihydrocoumarin) 1.5e-06 M, concentration(7-Methyl-4-phenyl-3,4-dihydrocoumarin) 0 to 2e-05 M, concentration(unknown compound) 5e-09 to 1e-08 M, concentration(Acetaldehyde) 5e-06 M, concentration(NAD+) 0.001 M
  forward direction; tissue liver; inhibited by 7-Chloro-4A,5,6,7,8,8A-hexahydro-4-methyl-3-phenylcoumarin; rate law Inhibition; pH 9.5, 25 °C; concentration(Acetaldehyde) 5e-06 M, concentration(unknown compound) 5e-09 to 1e-08 M, Km(Acetaldehyde) 2e-06 M, concentration(NAD+) 0.001 M, concentration(7-Chloro-4A,5,6,7,8,8A-hexahydro-4-methyl-3-phenylcoumarin) 0 to 2e-05 M, Ki(7-Chloro-4A,5,6,7,8,8A-hexahydro-4-methyl-3-phenylcoumarin) 1.5e-07 M